Reaction class: Z-Z:*-O1a:N1y-N1y
KEGG reaction class RC00220 (atom-type changes at the reaction centre, the different atoms and the matched atoms)

## Substrate-product pairs
  Cob(II)alamin / Aquacob(III)alamin

## Reactions
  Cob(II)alamin <=> Aquacob(III)alamin (R00097)
  NADPH + 2 Aquacob(III)alamin <=> NADP+ + 2 Cob(II)alamin + 2 H2O + H+ (R00107)

## Pathways
  Porphyrin and chlorophyll metabolism (rn00860)
  Metabolic pathways (rn01100)

## Orthologs
  aquacobalamin reductase / NAD(P)H-flavin reductase [EC:1.16.1.3 1.5.1.41] (K05368)
  pyruvate dehydrogenase (NADP+) / aquacobalamin reductase (NADPH) [EC:1.2.1.51 1.16.1.5] (K21682)
